MNXR185634: reaction in the MetaNetX namespace

Reaction: alpha-L-sorbofuranose 1-phosphate (MNXM148878) [side 1] + Protein-Histidines (MNXM680853) [side 1] = H(+) (MNXM1) [side 1] + alpha-L-sorbofuranose (MNXM41466) [side 2] + N(pros)-phospho-L-histidine residue (MNXM726468) [side 1]
Mass and charge balanced. Transport between compartments.

The same reaction in each source database:
- ModelSEED rxn44266: PTSH-PHOSPHORYLATED [inside] + alpha-L-sorbofuranose [outside] = Protein-Histidines [inside] + alpha-L-sorbofuranose 1-phosphate [inside]
